N-(1-(4-fluoro-3-morpholin-4-ylphenyl)ethyl)-3-(4-fluorophenyl)acrylamide
Rattus norvegicus, Comparative Toxicogenomics Database, MeSH C477185

N-(1-(4-fluoro-3-morpholin-4-ylphenyl)ethyl)-3-(4-fluorophenyl)acrylamide results in increased activity of protein:
- Kcnq2 (PMID 12930139)
